THNSL2
Organism: Homo sapiens
Identifier: Q86YJ6
Protein name: Threonine synthase-like 2

Regulation collected from pathway and interaction resources:
Binding partners, no direction known: ARPC3 [HPRD, SPIKE; PMID 16169070]; ZBTB16 [HPRD, SPIKE; PMID 16169070]

Intercellular roles and location: ecm, intracellular, ligand, secreted